Organism: Homo sapiens

Regulation collected from pathway and interaction resources:
1. AKT2 (RAC-beta serine/threonine-protein kinase) activates [this gene product] [InnateDB, Reactome, SIGNOR, Sparser, iPTMnet; PMID 17515613, 31861842]
2. AR (Androgen receptor) induces transcription of [this gene product] [ExTRI, HTRIdb; PMID 17263875, 20610535]
3. FOXP3 (Forkhead box protein P3) regulates transcription of [this gene product] [HTRIdb; PMID 20554955]
4. hsa-miR-145 targets the mRNA of [this gene product] [miRTarBase; PMID 22895360]
5. Phosphorylation at Thr1650 by AKT2 [SIGNOR; PMID 17515613]
6. Binding partners, no direction known: DYNLL1 [HINT, HPRD, Lit-BM-17; PMID 10844022, 11148209, 35271311]; DYNLL2 [HINT, HPRD, LMPID, Lit-BM-17; PMID 10844022, 25312846, 35271311, 17029413, 20889982, 11546872]; MLPH [HINT, HPRD; PMID 12062444, 14730011, 11856727, 11980908, 12006666, 15059972]; RAB11A [HINT, HPRD; PMID 27623148, 19009530]; RAB27A [BioGRID, HPRD; PMID 12006666]

Intercellular roles and location: intracellular

Target: MYO5A
Identifier: Q9Y4I1
Protein name: Unconventional myosin-Va